Organism: Xenopus laevis (African clawed frog)

Member: 2-(3-amino-3-carboxypropyl)histidine synthase subunit 1, gene dph1, UniProt Q6GPQ5, EC 2.5.1.108
  L-histidyl-[translation elongation factor 2] + S-adenosyl-L-methionine = 2-[(3S)-amino-3-carboxypropyl]-L-histidyl-[translation elongation factor 2] + S-methyl-5'-thioadenosine + H(+) [RHEA:36783]
  Cofactors: [4Fe-4S] cluster
  Location: Nucleus. Cytoplasm
Member: 2-(3-amino-3-carboxypropyl)histidine synthase subunit 2, gene dph2, UniProt Q6DE00
  Cofactors: [4Fe-4S] cluster
  Function: Required for the first step of diphthamide biosynthesis, a post-translational modification of histidine which occurs in elongation factor 2 (By similarity). Dph1 and dph2 transfer a 3-amino-3-carboxypropyl (ACP) group from S-adenosyl-L-methionine (SAM) to a histidine residue, the reaction is assisted by a reduction system comprising dph3 and a NADH-dependent reductase (By similarity). Facilitates the reduction of the catalytic iron-sulfur cluster found in the dph1 subunit (By similarity).
  Evidence for the pathway: curator inference

Pathway: peptidyl-diphthamide biosynthesis (protein modification) in Xenopus laevis (African clawed frog).
